# Kurarinone
KEGG compound C17446

Properties
* Formula: C26H30O6
* Exact mass: 438.2042
* Mol weight: 438.5128

Classification
* Lipids > PK  Polyketides > PK12 Flavonoids > PK1214 Flavanones

Cross-references
* PubChem: 96023796
* ChEBI: 66150
* LIPIDMAPS: LMPK12140499
* KNApSAcK: C00014195
* PDB-CCD: J0U[PDBj]
* NIKKAJI: J18.293A
